BHMT: innate immunity interactions
Curated in InnateDB. Organism: Homo sapiens.

- ZNRF1 interacts with BHMT (physical association). anti tag coimmunoprecipitation, epithelial cell, embryonic kidney cell line, PMID 26186194